Anxa2, annexin A2 (Mus musculus)
================================

Lipid-related gene in the LIPID MAPS Proteome Database (LMP000626). Gene ID 12306. UniProt P07356.

Synonyms: AW215814; Cal1h
Map Location: 9 C 9 38.58 cM
Function: Calcium-regulated membrane-binding protein whose affinity for calcium is greatly enhanced by anionic phospholipids. It binds two calcium ions with high affinity.
Ptm: ISGylated. {ECO:0000269 PubMed:16139798}.
Similarity: Belongs to the annexin family. {ECO:0000305}.
Similarity: Contains 4 annexin repeats. {ECO:0000305}.
Subcellular Location: Secreted, extracellular space, extracellular matrix, basement membrane. Melanosome {ECO:0000250}. Note=In the lamina beneath the plasma membrane.
Subunit: Heterotetramer containing 2 light chains of S100A10/p11 and 2 heavy chains of ANXA2/p36. Interacts with DYSF. Interacts with ATP1B1 (By similarity). Interacts with COCH (By similarity). {ECO:0000250}.
Reactome pathways: Dissolution of Fibrin Clot; Hemostasis
GO function: calcium-dependent phospholipid binding (IEA); calcium ion binding (IEA); phosphatidylinositol-4,5-bisphosphate binding (IEA); phospholipase A2 inhibitor activity (IEA); poly(A) RNA binding (IEA)
GO process: angiogenesis (IMP); body fluid secretion (IEA); collagen fibril organization (IMP); fibrinolysis (IMP); membrane budding (IEA); membrane raft assembly (IEA); osteoclast development (IEA); positive regulation of binding (IMP); positive regulation of fibroblast proliferation (IEA); positive regulation of protein phosphorylation (IEA); positive regulation of vesicle fusion (IEA); protein heterotetramerization (IEA); protein targeting to plasma membrane (IEA)
GO component: basement membrane (IEA); cell cortex (IEA); cell surface (IEA); cytoplasm (IDA); early endosome (IDA); extracellular space (IEA); extracellular vesicular exosome (IEA); extrinsic component of plasma membrane (IDA); late endosome membrane (IEA); lipid particle (IEA); lysosomal membrane (IEA); macropinosome (IEA); membrane raft (IEA); midbody (IEA); myelin sheath adaxonal region (IDA); nucleus (IEA); perinuclear region of cytoplasm (IEA); protein complex (IEA); ruffle (IEA); sarcolemma (IDA); Schmidt-Lanterman incisure (IDA)
Domains: Annexin; Annexin repeat, conserved site; Annexin, type II; Annexin_repeat